Organisms with evidence: Bos taurus, Escherichia coli K-12 substr. MG1655, Gallus gallus, Homo sapiens, Mus musculus, Oryctolagus cuniculus, Rattus norvegicus
Source: MetaCyc

Steps:
1. AMP + H2O => adenosine + phosphate (EC 3.1.3.5)
   enzyme: 5'-AMP nucleotidase, gene not recorded (protein 5'-nucleotidase); activated by Mg2+, Cu2+; inhibited by phosphate, cyclic-AMP (competitive), cyclic-GMP (competitive), adenosine (noncompetitive)
   enzyme: AMP 5'-nucleotidase [Homo sapiens], encoded by NT5C1A (Q9BXI3); cofactors: Mg2+; activated by ADP (allosteric), GTP (allosteric)
   enzyme: AMP phosphohydrolase [Homo sapiens], encoded by NT5E (P21589)
   enzyme: AMP phosphatase [Escherichia coli], encoded by phoA (b0383); located in periplasm (sensu Gram-negative Bacteria)
2. adenosine + H2O + H+ => inosine + ammonium (EC 3.5.4.4)
   enzyme: adenosine deaminase [Escherichia coli], encoded by add (b1623); inhibited by p-chloromercuribenzoate, coformycin; located in cytosol
   enzyme: adenosine deaminase, gene not recorded
   enzyme: adenosine deaminase [Homo sapiens], encoded by ADA (P00813); inhibited by EHNA, 2'-deoxycoformycin
3. inosine + phosphate <=> hypoxanthine + α-D-ribose-1-phosphate (EC 2.4.2.1)
   enzyme: inosine phosphorylase [Escherichia coli], encoded by ppnP (b0391), xapA (b2407); located in cytosol
   enzyme: inosine phosphorylase [Escherichia coli], encoded by deoD (b4384); inhibited by formycin B (competitive), N(6)-methylformycin A (competitive), formycin A (competitive); located in cytosol
   enzyme: inosine phosphorylase [Homo sapiens], encoded by PNP (P00491)
4. hypoxanthine + NAD+ + H2O => xanthine + NADH + H+ (EC 1.17.1.4)
   enzyme: hypoxanthine dehydrogenase [Homo sapiens], encoded by XDH (P47989), XDH
   enzyme: hypoxanthine hydroxylase, gene not recorded (protein purine hydroxylase α subunit + purine hydroxylase β subunit + purine hydroxylase γ subunit + purine hydroxylase δ subunit); cofactors: a [2Fe-2S] iron-sulfur cluster, FAD, MoO2-molybdopterin cofactor
   enzyme: hypoxanthine hydroxylase [Escherichia coli], encoded by xdhA (b2866) + xdhB (b2867) + xdhC (b2868)
   enzyme: hypoxanthine dehydrogenase [Arabidopsis thaliana], encoded by XDH1 (At4g34890); inhibited by allopurinol, potassium cyanide, p-hydroxymercuribenzoate
   enzyme: hypoxanthine dehydrogenase [Rattus norvegicus], encoded by Xdh (P22985); cofactors: a [2Fe-2S] iron-sulfur cluster, MoO2-molybdopterin cofactor, FAD
5. GMP + H2O => guanosine + phosphate (EC 3.1.3.5)
   enzyme: 5'-GMP-nucleotidase, gene not recorded (protein 5'-nucleotidase); activated by Mg2+, Cu2+; inhibited by Cd2+, Pb2+, phosphate, cyclic-GMP (competitive), cyclic-AMP (competitive), adenosine (noncompetitive)
   enzyme: guanosine-5'-phosphate phosphohydrolase [Escherichia coli], encoded by yrfG (b3399); cofactors: Mg2+; located in cytosol
   enzyme: GMP 5'-nucleotidase [Homo sapiens], encoded by NT5C2 (P49902)
   enzyme: 5'-GMP-nucleotidase [Saccharomyces cerevisiae], encoded by PHM8 (YER037W)
6. guanosine + phosphate <=> guanine + α-D-ribose-1-phosphate (EC 2.4.2.15, 2.4.2.1)
   enzyme: guanosine phosphorylase [Thermococcus kodakarensis], encoded by TK1482
   enzyme: guanosine phosphorylase [Escherichia coli], encoded by ppnP (b0391), xapA (b2407), deoD (b4384); located in cytosol
   enzyme: guanosine phosphorylase [Homo sapiens], encoded by PNP (P00491)
7. H+ + H2O + guanine => ammonium + xanthine (EC 3.5.4.3)
   enzyme: guanine deaminase [Escherichia coli], encoded by guaD (b2883); cofactors: Zn2+; inhibited by o-phenanthroline; located in cytosol
   enzyme: guanine deaminase, gene not recorded
   enzyme: guanine deaminase [Drosophila melanogaster], encoded by DhpD (CG18143); inhibited by guanosine, adenine, lumazine, allopurinol, fluoride, p-chloromercuribenzoate, adenosine
   enzyme: guanine deaminase [Homo sapiens], encoded by GDA (Q9Y2T3); cofactors: Zn2+; activated by Mn2+; inhibited by 5-amino-4-imidazolecarboxyamide (competitive), p-hydroxymercuribenzoate (noncompetitive)
   enzyme: guanine deaminase, gene not recorded; inhibited by Zn2+
8. xanthine + NAD+ + H2O <=> urate + NADH + H+ (EC 1.17.1.4)
   enzyme: xanthine dehydrogenase [Arabidopsis thaliana], encoded by XDH1 (At4g34890); inhibited by potassium cyanide, allopurinol, p-hydroxymercuribenzoate
   enzyme: xanthine dehydrogenase [Homo sapiens], encoded by XDH (P47989), XDH
   enzyme: xanthine:NAD+ oxidoreductase, gene not recorded (protein xanthine dehydrogenase subunit); cofactors: Se0, FAD, MoO2-molybdopterin cofactor, Fe3+
   enzyme: xanthine dehydrogenase [Rattus norvegicus], encoded by Xdh (P22985); cofactors: a [2Fe-2S] iron-sulfur cluster, MoO2-molybdopterin cofactor, FAD
   enzyme: xanthine dehydrogenase, gene not recorded; cofactors: FMN, Mo2+
   enzyme: xanthine dehydrogenase [Mus musculus], encoded by Xdh (Q00519)
   enzyme: xanthine dehydrogenase, gene not recorded (protein xanthine dehydrogenase α subunit + xanthine dehydrogenase β subunit + xanthine dehydrogenase γ subunit); cofactors: Se0, FAD, an iron-sulfur cluster, MoO2-molybdopterin cofactor; inhibited by hydrogen cyanide
   enzyme: xanthine dehydrogenase, gene not recorded
   enzyme: xanthine:NAD+ oxidoreductase [Escherichia coli], encoded by xdhA (b2866) + xdhB (b2867) + xdhC (b2868); cofactors: cytidylyl molybdenum cofactor
   follows step 4
9. xanthine + α-D-ribose-1-phosphate <=> xanthosine + phosphate (EC 2.4.2.1)
   enzyme: xanthosine phosphorylase [Escherichia coli], encoded by xapA (b2407), ppnP (b0391); located in cytosol
   enzyme: xanthosine phosphorylase [Homo sapiens], encoded by PNP (P00491)
   enzyme: purine nucleoside phosphorylase, gene not recorded (protein purine nucloside phosphorylase)
   follows step 3, 4, 7, 6
10. IMP + H2O + NAD+ <=> XMP + NADH + H+ (EC 1.1.1.205)
   enzyme: inosine-5'-monophosphate dehydrogenase [Homo sapiens], encoded by IMPDH1 (P20839); inhibited by mizoribine 5'-monophosphate (competitive)
   enzyme: inosine-5'-monophosphate dehydrogenase, gene not recorded
   enzyme: inosine 5'-monophosphate dehydrogenase [Escherichia coli], encoded by guaB (b2508); activated by K+, Cs+, ammonium, Rb+; inhibited by ATP, GMP (competitive), ribavirin-5'-monophosphate, ppGpp (competitive), 3-deaza-GMP, XMP (competitive); located in cytosol
   enzyme: IMP dehydrogenase, gene not recorded (protein IMP dehydrogenase monomer)
   enzyme: inosine-5'-monophosphate dehydrogenase [Homo sapiens], encoded by IMPDH2 (P12268)
   enzyme: inosine 5'-monophosphate dehydrogenase [Glycine max], encoded by IMPDH
11. XMP + H2O => xanthosine + phosphate (EC 3.1.3.5)
   enzyme: XMP phosphohydrolase [Homo sapiens], encoded by NT5E (P21589)
   enzyme: XMP 5'-nucleotidase [Homo sapiens], encoded by NT5C2 (P49902)

Genes (26): NT5C1A, NT5E, phoA, add, ADA, ppnP, deoD, PNP, xapA, XDH, xdhA, xdhB, xdhC, XDH1, Xdh, yrfG, NT5C2, PHM8, TK1482, guaD, DhpD, GDA, IMPDH1, guaB, IMPDH2, IMPDH

This is the pathway purine nucleotides degradation II (aerobic)

Identifier: PWY-6353
Synonyms: purine nucleotides catabolism
Pathway class: Purine Nucleotide Degradation
Sub-pathways: inosine 5'-phosphate degradation; guanosine nucleotides degradation III; adenosine nucleotides degradation II
Expected taxonomic range: Opisthokonta; Archaea; Bacteria
Key reactions: guanosine phosphorylase; xanthosine phosphorylase; xanthine dehydrogenase; hypoxanthine dehydrogenase; inosine phosphorylase; adenosine deaminase
References: PMID 1576959, 15919000, 18600501, 10601204, 8376322, 6262603, 19436671, 15963349, 18649082, 15218545, 8226898, 16176880, 18513323, 11150394, 19060149, 14725335, 11344136, 17520339, 12180982, 786256, 1918135, 10986234

Summary:
General Background

This pathway depicts the degradation of purine nucleotides to purine nucleosides, purine bases, and urate. Further degradation is shown in the pathway llink. Purine degradation plays an important role in nitrogen metabolism in most organisms. The pathway in vertebrates is discussed below. Fungi, bacteria and archaea can utilize some of the intermediates in this pathway and the linked pathway as sole sources of nitrogen, or nitrogen and carbon ( [PMID 19060149, 11344136, 8376322] and reviewed in [PMID 786256].

In Escherichia coli exogenous purine nucleosides and purine bases are converted to nucleotides via salvage pathways. Although all of the enzymes of the pathway shown here are present in this organism, aerobic purine degradation is incomplete and does not progress past (S)-(+)-allantoin or allantoate formation, and this catabolism does not suffice as a source of nitrogen under aerobic growth conditions [PMID 10986234]. However, (S)-(+)-allantoin can be degraded anaerobically [PMID 10601204]. See pathways purine ribonucleosides degradation, purine deoxyribonucleosides degradation I and allantoin degradation IV (anaerobic).

The pathways of biosynthesis and degradation of mammalian purine and pyrimidine bases, nucleosides and nucleotides were elucidated in the 1950s and 1960s. Much work in the 1970s and 1980s focused on inborn errors of purine metabolism, although the regulation of purine nucleotide synthesis and the metabolism of purine bases and nucleosides were also studied. More recent work on purine and pyrimidine metabolism using genomics, proteiomics and metabolomics is likely to impact several areas of clinical research including studies of a possible role for high levels of soluble urate in cardiovascular diseases; the development of purine and pyrimidine analogs for the chemotherapy of cancer and autoimmune diseases as well for antiviral and antiparasitic drugs; and the development of urate-lowering drugs for the treatment of gout. Reviewed in [PMID 18600501] and [PMID 16176880].

About This Pathway

In mammals both purine ribonucleotide and purine deoxyribonucleotide monophosphates are degraded similarly using a final common pathway. The degradation reactions of purine ribonucleotide monophosphates are shown here as in [PMID 6262603, 17520339, 1576959] and [PMID 11150394]. Purine degradation in higher plants is very similar. However, plants contain an enzyme, guanosine deaminase (EC 3.5.4.15) that is not present in vertebrates [PMID 14725335]. The plant pathway is shown in purine nucleotides degradation I (plants).

Related pathways of eukaryotic purine de novo biosynthesis and purine salvage (reutilization) are shown in pathways superpathway of purine nucleotides de novo biosynthesis I, adenosine nucleotides degradation II and xanthine and xanthosine salvage. Rodent studues have demonstrated the catabolism of dietary purines by epithelial cells lining the gastrointestinal tract. These cells coexpress key purine catabolic enzymes [PMID 1918135].

The first step in degradation involves hydrolysis of purine ribonucleotides to ribonucleosides by 5'-nucleotidase (EC 3.1.3.5). As stated in [PMID 6262603] this step can also be catalyzed by non-specific phosphatases such as EC 3.1.3.2 (not shown). AMP is deaminated to IMP (EC 3.5.4.6). Ribonucleosides are converted to purine bases and α-D-ribose-1-phosphate by phosphorolysis catalyzed by purine nucleoside phosphorylase (EC 2.4.2.1). adenosine is deaminated to inosine (EC 3.5.4.4), and guanine is deaminated to xanthine (EC 3.5.4.3). hypoxanthine is converted to xanthine, which is then converted to urate by the same enzyme, xanthine oxidoreductase (xanthine dehydrogenase EC 1.17.1.4, xanthine oxidase EC 1.17.3.2). This is the rate-limiting enzyme in the pathway. Reviewed in [PMID 6262603, 18513323] and [PMID 19436671]).

Also shown in this pathway is the degradation of XMP, an intermediate in the biosynthesis of GMP from IMP (see pathway superpathway of purine nucleotides de novo biosynthesis I). XMP degradation is included in some pathway diagrams [PMID 1576959]. XMP has been shown to be a substrate for 5'-nucleotidase EC 3.1.3.5 (reviewed in [PMID 15963349]). xanthosine, in addition to guanosine and inosine, is also a substrate for phosphorolysis by purine nucleoside phosphorylase EC 2.4.2.1 [PMID 12180982] and reviewed in [PMID 15218545]. Unlike the prokaryotic purine nucleoside phosphorylase, adenosine is not a natural substrate for mammalian purine nucleoside phosphorylase (in [PMID 12180982]).

The end product of purine catabolism depends upon the taxon of the organism in question. urate is the end product in humans, hominoid primates (i.e. chimpanzees, gorillas), new world monkeys, birds and reptiles. Higher primates contain a mutational inactivation of the liver enzyme uricase and cannot produce allantoin. allantoin is produced in non-primate mammals and old world monkeys, which produce uricase (see linked pathway urate degradation to allantoin I). Other organisms can also produce and further catabolize allantoin (see the pathway link in urate degradation to allantoin I and subsequent links). In [PMID 18649082] and in [PMID 15919000].

In humans, urate in blood enters the kidney but most is reabsorbed by a renal urate reabsorption system. Only approximately 10% is excreted. Kidney urate transporting systems are still under investigation. Both urate and allantoin are found in the urine of species that produce them (reviewed in [PMID 15919000]).

Abnormalities of the human pathway occur as a result of enzyme deficiencies, enzyme overactivities, and increased turnover of nucleic acids due to certain disorders. Conditions resulting in increased degradation of ATP, or decreased synthesis of ATP, also affect purine nucleotide degradation. After purine nucleotide dephosphorylation, the salvage (reutilization) reactions may be a major regulatory mechanism (reviewed in [PMID 6262603]) (see pathways adenosine nucleotides degradation II and xanthine and xanthosine salvage). The enzymes of the pathway occur in a variety of mammalian tissues. In mice the highest levels of purine catabolic enzymes have been found in the proximal small intestine [PMID 8226898].
